Network: Mutation-activated KRAS to RalGDS signaling pathway
KEGG network element N00104, Homo sapiens
Type: Variant

Definition:
KRAS* -> RALGDS -> RAL

Steps:
Step 1: KRAS* activates RALGDS.
Step 2: RALGDS activates RAL (RALA, RALB).

Variants:
* 3845v1 (KRAS*)  KRAS mutation

Genes:
* KRAS; KRAS proto-oncogene, GTPase (GeneID 3845)
* RALGDS; ral guanine nucleotide dissociation stimulator (GeneID 5900)
* RALA; RAS like proto-oncogene A (GeneID 5898)
* RALB; RAS like proto-oncogene B (GeneID 5899)

Network maps:
* Colorectal cancer (nt06260)
* Pancreatic cancer (nt06262)
* Other RAS signaling (cancer) (nt06213)

Pathways:
* Colorectal cancer (hsa05210)
* Pancreatic cancer (hsa05212)

Diseases:
* Colorectal cancer (H00020)
* Pancreatic cancer (H00019)

References:
* Karnoub AE and Weinberg RA. Ras oncogenes: split personalities. Nat Rev Mol Cell Biol 9:517-31 (2008) doi:10.1038/nrm2438
* Janssen KP. Murine models of colorectal cancer: studying the role of oncogenic K-ras. Cell Mol Life Sci 60:495-506 (2003) doi:10.1007/s000180300041
* Adjei AA. Blocking oncogenic Ras signaling for cancer therapy. J Natl Cancer Inst 93:1062-74 (2001) doi:10.1093/jnci/93.14.1062
* Hezel AF et al. Genetics and biology of pancreatic ductal adenocarcinoma. Genes Dev 20:1218-49 (2006) doi:10.1101/gad.1415606
